Reaction catalysed:
- (2E)-geranial + NAD(+) + H2O = geranate + NADH + 2 H(+)
Rhea reactions: (2E)-geranial + NAD(+) + H2O = geranate + NADH + 2 H(+) (RHEA:34351)
Pathways recorded on its proteins:
- Terpene metabolism; monoterpene degradation (1)

Swiss-Prot proteins (1 in 1 organisms):
- Castellaniella defragrans (strain DSM 12143 / CCUG 39792 / 65Phen) (Alcaligenes defragrans): geoB (H1ZV37)

This is EC 1.2.1.86, geranial dehydrogenase.
Other names: GaDH
Class: Oxidoreductases (EC 1.-.-.-) > Acting on the aldehyde or oxo group of donors (EC 1.2.-.-) > With NAD(+) or NADP(+) as acceptor (EC 1.2.1.-)
Comments:
- Does not act on neral.
- Formerly EC 1.2.1.n3.
